JI-20A (cpd17806) in ModelSEED biochemistry

formula C19H44N5O9, charge 5; SMILES C[NH2+][C@@H]1[C@@H](O)[C@@H](O[C@@H]2[C@@H](O)[C@H](O[C@H]3O[C@H](C[NH3+])[C@@H](O)[C@H](O)[C@H]3[NH3+])[C@@H]([NH3+])C[C@H]2[NH3+])OC[C@]1(C)O; InChIKey YQGZDAPJXRYYLX-ZFAMMYHGSA-S

Synonyms: Antibiotic JI-20A

KEGG C17704; MetaCyc CPD-14215

Formed in:
- H2O [inside] + ATP [inside] + JI-20A [inside] => ADP [inside] + Phosphate [inside] + H+ [inside] + JI-20A [outside] (rxn18831, EC 3.6.3.44)
- O2 + L-Glutamate + H+ + Gentamicin X2 => 2-Oxoglutarate + H2O2 + JI-20A (rxn23490)
Consumed in:
- JI-20A + 2 Donor-H2 <=> 2 H2O + Gentamicin C1a + 2 Acceptor (rxn23491)
- ATP + JI-20A <=> ADP + H+ + 3'-phospho-JI-20A (rxn45185)